Regulon: MntR regulon
Species: Streptococcus mitis B6
Database: RegPrecise 3
Biological process: Manganese homeostasis
Effector: Manganese ion, (Mn2+)
Regulator family: DtxR
Regulator locus tag: smi_0645
Regulog: MntR - Streptococcaceae
Regulator type: Transcription factor
Regulation mode: repressor
Size: 5 genes in 3 operons
Method: comparative genomics reconstruction; positions are relative to the first gene's start codon

Regulated operons:
Operon mntH
  Site: AAAATTAACCAATATTAATAAT at -164 (score 5.2)
  mntH (smi_1232): Manganese transport protein MntH
Operon prtA
  Site: AAAATTAACCAGCCTTAATTTT at -194 (score 5.6)
  prtA (smi_0705): C5a peptidase precursor (EC 3.4.21.-)
Operon mntB-mntC-mntA
  Site: AAAATTAACTTGACTTAACTTT at -62 (score 6.1)
  mntB (smi_0636): Manganese ABC transporter, ATP-binding protein
  mntC (smi_0635): Manganese ABC transporter, permease protein
  mntA (smi_0634): Manganese ABC transporter, substrate-binding protein
